Regulation of KaiB association by KaiC phosphostate
Coupling of distant ATPase domains in the circadian clock protein KaiC. Jeffrey A. Swan, et al. Nat Struct Mol Biol. ;29(8):759-766. PMC9495280, F7

a, Cartoon depiction of the KaiB association pathway. Daytime (yellow) and nighttime (blue) states of KaiC both adopt an extended C6-symmetric ground state. During the day, the extended state is in equilibrium with an open state where the CII hexamer is destabilized relative to the CI domain. At night, excursions from the extended state result in a C2-symmetric hexamer where two subunits of the CII domain are compressed to prime KaiC for KaiB association. An initial KaiB binding event takes place through this compressed intermediate to pave the way for cooperative saturation of the CI hexamer with KaiB molecules. b, Schematic depiction of the regulatory conduit through which the CI and CII domains communicate to regulate KaiB association according to clock phase.
